Reaction: S-adenosyl-L-homocysteine (MNXM1102167) + methyl aklanonate (MNXM1370808) = S-adenosyl-L-methionine (MNXM1363767) + aklanonate (MNXM1370806)
Mass and charge balanced.
Compounds:
- S-adenosyl-L-homocysteine (MNXM1102167; chebi:57856), C14H20N6O5S, charge 0, SMILES NC1=NC=NC2=C1N=CN2[C@@H]1O[C@H](CSCC[C@H]([NH3+])C(=O)[O-])[C@@H](O)[C@H]1O
- methyl aklanonate (MNXM1370808; chebi:77988), C22H17O8, charge -1, SMILES CCC(=O)CC(=O)C1=C(CC(=O)OC)C=C2C(=O)C3=C(C(=O)C2=C1O)C([O-])=CC=C3
- S-adenosyl-L-methionine (MNXM1363767; chebi:59789), C15H23N6O5S, charge 1, SMILES C[S+](CC[C@H]([NH3+])C(=O)[O-])C[C@H]1O[C@@H](N2C=NC3=C2N=CN=C3N)[C@H](O)[C@@H]1O
- aklanonate (MNXM1370806; chebi:77987), C21H14O8, charge -2, SMILES CCC(=O)CC(=O)C1=C(CC(=O)[O-])C=C2C(=O)C3=C(C(=O)C2=C1O)C([O-])=CC=C3

The same reaction in each source database:
- KEGG: Aklanonate + S-Adenosyl-L-methionine <=> Methyl aklanonate + S-Adenosyl-L-homocysteine
- MetaCyc: S-adenosyl-L-methionine + aklanonate => S-adenosyl-L-homocysteine + methyl aklanonate
- Rhea: aklanonate + S-adenosyl-L-methionine = methyl aklanonate + S-adenosyl-L-homocysteine

Names: S-adenosyl-L-methionine:aklanonate O-methyltransferase; aklanonic acid methyltransferase
EC numbers: 2.1.1.288 (aklanonic acid methyltransferase)
Source identifiers: KEGG R06680, MetaCyc RXN-14831, Rhea 37875
MetaNetX MNXR195955
